Caption: During normal periods of homeostasis (‘no stress’), Nrf2 is kept in the cytoplasm by Keap1 which prevents Nrf2 from moving into the nucleus and binding to antioxidant response elements (AREs or EpREs) of stress‐responsive genes. Nrf2 levels are kept low (despite high rates of synthesis) by first being poly‐ubiquitinylated and then targeted for degradation by the 26S Proteasome. In this process, the Cul3 ubiquitin ligase component of the Keap1‐Cul3 complex is responsible for poly‐ubiquitinylation of Nrf2. During periods of stress, the 26S Proteasome undergoes disassembly by Ecm29 and HSP70 (generating free 20S Proteasomes) and Nrf2 can no longer be degraded. Nrf2 then disassociates from Keap1 and undergoes phosphorylation, enabling it to translocate into the nucleus and bind to ARE/EpRE elements in the upstream regions of target (protective) genes. These processes are the steps that cause activation of the adaptive homeostatic response, leading to the upregulation of stress‐protective enzymes an overall, but transient, increase in stress resistance.
Paper: The role of declining adaptive homeostasis in ageing. Laura C. D. Pomatto, et al. J Physiol. 2017 Dec 15;595(24):7275-7309. PMC5730851, F3
Pathway figure: The role of declining adaptive homeostasis in ageing
